Organism: Arabidopsis thaliana
Source: AGRIS AtRegNet

Activated targets (1):
- HAK5 (AT4G13420), high affinity K+ transporter 5: direct, Activation et al., PMID 23825216

Targets with no stated sign (1):
- IRX6 (AT5G15630), COBRA-like extracellular glycosyl-phosphatidyl inositol-anchored protein family: direct, Taylor-Teeples et al. 2014, PMID 25533953

Regulon: bHLH121 regulon
Regulator gene: AT3G19860, basic helix-loop-helix (bHLH) DNA-binding superfamily protein
